SynGO synapse annotation of P2rx1
GO-CAM causal activity model. Organism: Rattus norvegicus.
Rationale: Figure 1 shows enriched binding of P2X ligands to purified synaptosomes indicating synaptic localization. Figure 3A highlights how this synaptic associated receptor distributes across synaptic sub-compartments. Synaptosomes differentially detergent extracted to give presynaptic (pre), postsynaptic (post) and neuronal active zone (NAZ) show an enriched post-synaptic association of P2X-1 in pH 8 detergent insoluble fraction (post). Further, figure 3 shows selective staining with same P2X-1 selective antibody on intact synaptosomes immobilized on glass. (Antibodies quality controlled by Alamone). 30/10/2017 Pim - Based on the known transmembrane topology of the protein, the "integral component of ... membrane" term was chosen.. Experimental description: Materials and methods: Male Wistar rats (8 weeks)......

Annotated activities:
1. activity of P2rx1 [cell fractionation, immunodetection assay, qualitative western immunoblotting: PMID 26801076]
   occurs in: postsynaptic membrane (part of hippocampal formation) [PMID 26801076]

Gene products: P2rx1